Hemojuvelin (gene HFE2, UniProt Q6ZVN8, HMDBP08689, locus 1q21.1); also called Hemochromatosis type 2 protein, RGM domain family member C

Organism: Homo sapiens
Location: Cell membrane; Lipid-anchor; GPI-anchor
Specific function: Member of the repulsive guidance molecule (RGM) family. Involved in iron metabolism. Acts as a bone morphogenetic protein (BMP) coreceptor. Enhancement of BMP signaling regulates hepcidin (HAMP) expression and iron metabolism. May cooperate with hepcidin to restrict iron absorption in the gut. Could represent the cellular receptor for hepcidin
Domains: RGM_C (PF06534), RGM_N (PF06535)

Associated metabolites
Fe2+; Hepcidin

References
PMID 14702039, PMID 15489334, PMID 16710414, PMID 14647275, PMID 16604073, PMID 14982873, PMID 14982867, PMID 15461631